Glycine and Serine Metabolism in Escherichia coli UM146
Subsystem of iUMN146_1321, a genome-scale metabolic model of Escherichia coli UM146. It holds 14 reactions and 14 genes.

- Nicotinamide adenine dinucleotide phosphate + D-Serine ⇌ 2-Aminomalonate semialdehyde + H+ + Nicotinamide adenine dinucleotide phosphate - reduced in the cytosol. D-serine dehydrogenase, encoded by UM146_09295.
- Nicotinamide adenine dinucleotide phosphate + L-Serine ⇌ 2-Aminomalonate semialdehyde + H+ + Nicotinamide adenine dinucleotide phosphate - reduced in the cytosol. L-serine dehydrogenase (EC 1.1.1.276), encoded by UM146_09295.
- ATP + (R)-Glycerate → D-Glycerate 2-phosphate + ADP + H+ in the cytosol. Glycerate kinase (EC 2.7.1.31, 2.7.1.165), encoded by UM146_00730.
- N-Methyltryptophan + H2O + O2 → Formaldehyde + Hydrogen peroxide + L-Tryptophan in the cytosol. N-methyltryptophan oxidase (EC 1.5.3.2), encoded by solA.
- 3-Phospho-D-glycerate + Nicotinamide adenine dinucleotide → 3-Phosphohydroxypyruvate + H+ + Nicotinamide adenine dinucleotide - reduced in the cytosol. Phosphoglycerate dehydrogenase (EC 1.1.1.95), encoded by UM146_01965.
- 3-Phosphohydroxypyruvate + L-Glutamate → 2-Oxoglutarate + O-Phospho-L-serine in the cytosol. Phosphoserine transaminase (EC 2.6.1.52), encoded by UM146_13015.
- H2O + O-Phospho-L-serine → Phosphate + L-Serine in the cytosol. Phosphoserine phosphatase (L-serine) (EC 3.1.3.3), encoded by serB.
- L-Serine + 5,6,7,8-Tetrahydrofolate ⇌ Glycine + H2O + 5,10-Methylenetetrahydrofolate in the cytosol. Glycine hydroxymethyltransferase, reversible (EC 2.1.2.1), encoded by glyA.
- Acetyl-CoA + Glycine ⇌ L-2-Amino-3-oxobutanoate + Coenzyme A in the cytosol. Glycine C-acetyltransferase (EC 2.3.1.29, 2.3.1.37), encoded by UM146_18250.
- L-Serine → Ammonium + Pyruvate in the cytosol. L-serine deaminase (EC 4.3.1.15, 4.3.1.19, 4.3.1.17), encoded by UM146_00770 or UM146_08100 or UM146_08100 or tnaA.
- H2O + O2 + Sarcosine → Formaldehyde + Glycine + Hydrogen peroxide in the cytosol. Sarcosine oxidase (EC 1.5.3.1), encoded by solA.
- D-Serine → Ammonium + Pyruvate in the cytosol. D-serine deaminase (EC 4.3.1.18), encoded by UM146_21995.
- H2O + O-Phospho-L-serine → Phosphate + L-Serine in the periplasm. Phospho-L-serine phosphatase (periplasmic) (EC 3.1.3.3), encoded by aphA.
- Nicotinamide adenine dinucleotide + L-Threonine → L-2-Amino-3-oxobutanoate + H+ + Nicotinamide adenine dinucleotide - reduced in the cytosol. L-threonine dehydrogenase (EC 1.1.1.103), encoded by tdh.